Pathway: methanogenesis from CO(2)
Organism: Methanothermus fervidus (strain ATCC 43054 / DSM 2088 / JCM 10308 / V24 S)

Class: One-carbon metabolism

Sub-pathway: 5,10-methenyl-5,6,7,8-tetrahydromethanopterin from CO(2)
Step 2 of 3: Formylmethanofuran--tetrahydromethanopterin formyltransferase, gene ftr (Mfer_0535), UniProt Q49168, EC 2.3.1.101
  N-formylmethanofuran + 5,6,7,8-tetrahydromethanopterin + H(+) = N(5)-formyl-5,6,7,8-tetrahydromethanopterin + methanofuran [RHEA:18061]
  Location: Cytoplasm
  Function: Catalyzes the reversible transfer of a formyl group from formylmethanofuran (formyl-MFR) to tetrahydromethanopterin (H(4)MPT) to produce 5-formyl tetrahydromethanopterin (5-formyl-H(4)MPT) and methanofuran (MFR).
  Evidence for the pathway: by sequence model
